References for The Water-Transporting Peptide Metallomacrocyclic Pore (WTP-MP) Family (TC 1.D.328)

Huang, L.B., F. Mamiya, M. Baaden, E. Yashima, and M. Barboiu. (2023). Self-Assembling Peptide-Appended Metallomacrocycle Pores for Selective Water Translocation. ACS Appl Mater Interfaces 15: 40133-40139.